# Net1 (neuroepithelial cell transforming 1)

Organism: Rattus norvegicus
Source: PhosphoSitePlus regulatory sites

Modified sites with a known effect (1):
- S106 phosphorylation: TSLANLIsPVRNGAV | function: intracellular localization | process: cell motility, induced; cytoskeletal reorganization | note: relocalization to cytosol;  increase in invadopodia number and degradation area | PMID 29361525

Protein type: GEF; GEF, Rac/Rho; Motility/polarity/chemotaxis; Oncoprotein
UniProt: A0A8I6AVA8
